# KCNE4
Organism: Homo sapiens
Identifier: Q8WWG9
Protein name: Potassium voltage-gated channel subfamily E member 4

Regulation collected from pathway and interaction resources:
PRKCA (Protein kinase C alpha type) acts on KCNE4 [HPRD, PhosphoPoint; PMID 12670483]
AR (Androgen receptor) regulates transcription of KCNE4 [HTRIdb; PMID 20610535]

Intercellular roles and location: intracellular, ion channel, plasma membrane transmembrane, transmembrane, transporter